L-alanine degradation via dehydrogenase pathway in Staphylococcus aureus (strain MSSA476)

Class: Amino-acid degradation

Sub-pathway: NH(3) and pyruvate from L-alanine
Step 1 of 1: Alanine dehydrogenase 1, gene ald1 (SAS1382), UniProt Q6G9C3, EC 1.4.1.1
  L-alanine + NAD(+) + H2O = pyruvate + NH4(+) + NADH + H(+) [RHEA:18405]
  Function: May play a role in cell wall synthesis as L-alanine is an important constituent of the peptidoglycan layer.
Step 1 of 1: Alanine dehydrogenase 2, gene ald2 (SAS1636), UniProt Q6G8L8, EC 1.4.1.1
  L-alanine + NAD(+) + H2O = pyruvate + NH4(+) + NADH + H(+) [RHEA:18405]
